dhrs9 (ZFIN:ZDB-GENE-030131-1249)
GO-CAM causal activity model. Organism: Danio rerio.

Annotated activities:
- dhrs9 has all-trans-retinol dehydrogenase (NAD+) activity [direct assay: PMID 15358764]
- dhrs9 acts causally upstream of or within pectoral fin morphogenesis [mutant phenotype: PMID 15967793]
- dhrs9 acts causally upstream of or within retinol metabolic process [direct assay: PMID 15358764]
- dhrs9 acts causally upstream of or within heart contraction [mutant phenotype: PMID 23422196]
- dhrs9 acts causally upstream of or within embryonic viscerocranium morphogenesis [mutant phenotype: PMID 15967793]
- dhrs9 acts causally upstream of or within retinal metabolic process [direct assay: PMID 15358764]
- dhrs9 acts causally upstream of or within digestive tract morphogenesis [mutant phenotype: PMID 15967793]
- dhrs9 acts causally upstream of or within exocrine pancreas development [mutant phenotype: PMID 15967793]
- dhrs9 acts causally upstream of or within heart looping [mutant phenotype: PMID 23422196]
- dhrs9 acts causally upstream of or within neural crest cell development [mutant phenotype: PMID 23422196]